A mathematical model (Lactococcus lactis)

Compartments: Intracellular (size 0.047) GO:0005622; Extracellular (size 1) GO:0005576

Species
- G6P: in Intracellular; initial 0; CHEBI:17665
- ATP: in Intracellular; initial 4.88633; CHEBI:15422
- ADP: in Intracellular; initial 20.3857; CHEBI:16761
- Pint: in Intracellular; initial 38.26; CHEBI:18367
- F6P: in Intracellular; initial 0; CHEBI:15946
- FBP: in Intracellular; initial 15.3; CHEBI:16905
- G3P: in Intracellular; initial 0; CHEBI:17138
- BPG: in Intracellular; initial 1.26349; CHEBI:16001
- PEP: in Intracellular; initial 2.47902; CHEBI:18021
- NAD: in Intracellular; initial 4.67; CHEBI:15846
- NADH: in Intracellular; initial 2.03338e-06; CHEBI:16908
- PYR: in Intracellular; initial 0; CHEBI:15361
- AcetCoA: in Intracellular; initial 0; CHEBI:15351
- Acetoin: in Intracellular; initial 0; CHEBI:15688
- Mannitol: in Intracellular; initial 0; CHEBI:29864
- Mannitol1Phosphate: in Intracellular; initial 0; CHEBI:16298
- CoA: in Intracellular; initial 1; CHEBI:15346
- Pext: in Extracellular; initial 50; CHEBI:18367
- Lactate: in Extracellular; initial 0; CHEBI:422
- Ethanol: in Extracellular; initial 0; CHEBI:16236
- Acetate: in Extracellular; initial 0; CHEBI:30089
- Butanediol: in Extracellular; initial 0; CHEBI:52684
- Glucose: in Extracellular; initial 80; CHEBI:17234
- Acetoin_Ext: in Extracellular; initial 0; CHEBI:15688
- Mannitol_Ext: in Extracellular; initial 0; CHEBI:29864
- Formate: in Extracellular; initial 0; CHEBI:15740

Reactions
1. PTS_Glc: Glucose + PEP => G6P + PYR
   modifiers: FBP (lowers the rate), Pint (raises the rate), G6P, Glucose, PEP, PYR
   rate = function_4_PTS_Glc(FBP, G6P, Glucose, PEP, PYR, Pint, Vmax_PTS_Glc, kaPint_PTS_Glc, kiFBP_PTS_Glc, kmG6P_PTS_Glc, kmGlucose_PTS_Glc, kmPEP_PTS_Glc, kmPYR_PTS_Glc)
   with Vmax_PTS_Glc = 3.71082, kaPint_PTS_Glc = 0.070909, kiFBP_PTS_Glc = 1.16937, kmG6P_PTS_Glc = 0.284871, kmGlucose_PTS_Glc = 0.0485045, kmPEP_PTS_Glc = 0.305604, kmPYR_PTS_Glc = 1.95993
2. ATPase: ATP => ADP + Pint
   modifier: ATP
   rate = compartment_1 * function_4_ATPase(ATP, Vmax_ATPase, kmATP_ATPase, nATPase)
   with Vmax_ATPase = 3.2901, kmATP_ATPase = 4.34159, nATPase = 3
3. P_transp: Pext + ATP => 2 Pint + ADP
   modifiers: Pint, ADP, ATP, Pext
   rate = function_4_P_transp(ADP, ATP, Pext, Pint, Vmax_Ptransport, kiPint_Ptransport, kmADP_Ptransport, kmATP_Ptransport, kmPext_Ptransport, kmPint_Ptransport)
   with Vmax_Ptransport = 3.59588, kiPint_Ptransport = 0.561093, kmADP_Ptransport = 0.192278, kmATP_Ptransport = 0.523288, kmPext_Ptransport = 0.749898, kmPint_Ptransport = 0.30336
4. PGI: G6P <=> F6P
   modifiers: F6P, G6P
   rate = compartment_1 * function_4_PGI(F6P, G6P, Keq_PGI, Vmax_PGI, kmF6P_PGI, kmG6P_PGI)
   with Keq_PGI = 0.43, Vmax_PGI = 21.681, kmF6P_PGI = 3.13894, kmG6P_PGI = 0.199409
5. PFK: F6P + ATP => FBP + ADP
   modifiers: ADP, ATP, F6P, FBP
   rate = compartment_1 * function_4_PFK(ADP, ATP, F6P, FBP, Vmax_PFK, kmADP_PFK, kmATP_PFK, kmF6P_PFK, kmFBP_PFK)
   with Vmax_PFK = 18.3577, kmADP_PFK = 10.7357, kmATP_PFK = 0.0616607, kmF6P_PFK = 1.01973, kmFBP_PFK = 86.8048
6. FBA: FBP <=> 2 G3P
   modifiers: FBP, G3P
   rate = compartment_1 * function_4_FBA(FBP, G3P, Keq_FBA, Vmax_FBA, kmFBP_FBA, kmG3P_FBA)
   with Keq_FBA = 0.056, Vmax_FBA = 56.1311, kmFBP_FBA = 0.300745, kmG3P_FBA = 10.1058
7. GAPDH: G3P + Pint + NAD <=> BPG + NADH
   modifiers: BPG, G3P, NAD, NADH, Pint
   rate = compartment_1 * function_4_GAPDH(BPG, G3P, Keq_GAPDH, NAD, NADH, Pint, Vmax_GAPDH, kmBPG_GAPDH, kmG3P_GAPDH, kmNADH_GAPDH, kmNAD_GAPDH, kmPint_GAPDH)
   with Keq_GAPDH = 0.0007, Vmax_GAPDH = 30.0058, kmBPG_GAPDH = 0.0481603, kmG3P_GAPDH = 0.181788, kmNADH_GAPDH = 0.643019, kmNAD_GAPDH = 0.0477445, kmPint_GAPDH = 6.75302
8. ENO: BPG + ADP <=> PEP + ATP
   modifiers: ADP, ATP, BPG, PEP
   rate = compartment_1 * function_4_ENO(ADP, ATP, BPG, Keq_ENO, PEP, Vmax_ENO, kmADP_ENO, kmATP_ENO, kmBPG_ENO, kmPEP_ENO)
   with Keq_ENO = 27.55, Vmax_ENO = 29.132, kmADP_ENO = 0.413195, kmATP_ENO = 0.748238, kmBPG_ENO = 0.0241572, kmPEP_ENO = 1.38899
9. PYK: PEP + ADP => PYR + ATP
   modifiers: FBP (raises the rate), Pint (lowers the rate), ADP, ATP, PEP, PYR
   rate = compartment_1 * function_4_PYK(ADP, ATP, FBP, PEP, PYR, Pint, Vmax_PYK, kaFBP_PYK, kiPint_PYK, kmADP_PYK, kmATP_PYK, kmPEP_PYK, kmPYR_PYK, nPYK)
   with Vmax_PYK = 2.22404, kaFBP_PYK = 0.0388651, kiPint_PYK = 3.70071, kmADP_PYK = 3.07711, kmATP_PYK = 29.6028, kmPEP_PYK = 0.330583, kmPYR_PYK = 96.4227, nPYK = 3
10. LDH: PYR + NADH => Lactate + NAD
   modifiers: FBP (raises the rate), Pint (lowers the rate), Lactate, NAD, NADH, PYR
   rate = function_4_LDH(FBP, Lactate, NAD, NADH, PYR, Pint, Vmax_LDH, kaFBP_LDH, kiPint_LDH, kmLactate_LDH, kmNADH_LDH, kmNAD_LDH, kmPYR_LDH)
   with Vmax_LDH = 566.598, kaFBP_LDH = 0.0184011, kiPint_LDH = 0.0676829, kmLactate_LDH = 94.1203, kmNADH_LDH = 0.144443, kmNAD_LDH = 3.08447, kmPYR_LDH = 0.01
11. PDH: PYR + CoA <=> AcetCoA + Formate
   modifiers: G3P (lowers the rate), AcetCoA, CoA, Formate, PYR
   rate = function_4_PFL(AcetCoA, CoA, Formate, G3P, Keq_PFL, KmCoA_PFL, PYR, Vmax_PFL, kiG3P_PFL, kmAcetCoA_PFL, kmFormate_PFL, kmPYR_PFL)
   with Keq_PFL = 650, KmCoA_PFL = 0.124066, Vmax_PFL = 0.00230934, kiG3P_PFL = 0.511288, kmAcetCoA_PFL = 7.34319, kmFormate_PFL = 54.2693, kmPYR_PFL = 5.77662
12. AE: AcetCoA + 2 NADH => Ethanol + 2 NAD + CoA
   modifiers: ATP (lowers the rate), AcetCoA, CoA, Ethanol, NAD, NADH
   rate = function_4_AE(ATP, AcetCoA, CoA, Ethanol, NAD, NADH, Vmax_AE, kiATP_AE, kmAcetCoA_AE, kmCoA_AE, kmEthanol_AE, kmNADH_AE, kmNAD_AE)
   with Vmax_AE = 2.11844, kiATP_AE = 6.28119, kmAcetCoA_AE = 7.38021, kmCoA_AE = 0.091813, kmEthanol_AE = 2.28106, kmNADH_AE = 0.43127, kmNAD_AE = 1.31442
13. AC: AcetCoA + ADP => Acetate + ATP + CoA
   modifiers: ADP, ATP, AcetCoA, Acetate, CoA
   rate = function_4_ACK(ADP, ATP, AcetCoA, Acetate, CoA, Vmax_ACK, kmADP_ACK, kmATP_ACK, kmAcetCoA_ACK, kmAcetate_ACK, kmCoA_ACK)
   with Vmax_ACK = 3.83918, kmADP_ACK = 1.17242, kmATP_ACK = 14.1556, kmAcetCoA_ACK = 0.55824, kmAcetate_ACK = 0.552221, kmCoA_ACK = 0.173388
14. PA: 2 PYR <=> Acetoin
   modifiers: Acetoin, PYR
   rate = compartment_1 * function_4_ALS(Acetoin, Keq_ALS, PYR, Vmax_ALS, kmAcetoin_ALS, kmPYR_ALS)
   with Keq_ALS = 900000, Vmax_ALS = 0.354581, kmAcetoin_ALS = 0.0495418, kmPYR_ALS = 0.262819
15. AB: Acetoin + NADH <=> Butanediol + NAD
   modifiers: Acetoin, Butanediol, NAD, NADH
   rate = function_4_BDH(Acetoin, Butanediol, Keq_BDH, NAD, NADH, Vmax_BDH, kmAcetoin_BDH, kmButanediol_BDH, kmNADH_BDH, kmNAD_BDH)
   with Keq_BDH = 1400, Vmax_BDH = 2.28578, kmAcetoin_BDH = 5.62373, kmButanediol_BDH = 1.80684, kmNADH_BDH = 3.54858, kmNAD_BDH = 1.29567
16. MPD: F6P + NADH <=> Mannitol1Phosphate + NAD
   modifiers: F6P, Mannitol1Phosphate, NAD, NADH
   rate = compartment_1 * function_4_MPD(F6P, Keq_MPD, Mannitol1Phosphate, NAD, NADH, Vmax_MPD, kiF6P_MPD, kmF6P_MPD, kmMannitol1Phoshate_MPD, kmNADH_MPD, kmNAD_MPD)
   with Keq_MPD = 200, Vmax_MPD = 1.32695, kiF6P_MPD = 22.0284, kmF6P_MPD = 0.321372, kmMannitol1Phoshate_MPD = 0.0891203, kmNADH_MPD = 0.0303446, kmNAD_MPD = 0.373149
17. MP: Mannitol1Phosphate => Mannitol
   modifiers: Mannitol, Mannitol1Phosphate
   rate = compartment_1 * function_4_MP(Mannitol, Mannitol1Phosphate, Vmax_MP, kmMannitol1Phosphate_MP, kmMannitol_MP)
   with Vmax_MP = 3.48563, kmMannitol1Phosphate_MP = 3.51571, kmMannitol_MP = 0.238849
18. PTS_Man: Mannitol_Ext + PEP => Mannitol1Phosphate + PYR
   modifiers: Mannitol1Phosphate, Mannitol_Ext, PEP, PYR
   rate = function_4_PTS_Man(Mannitol1Phosphate, Mannitol_Ext, PEP, PYR, Vmax_PTS_Man, kmMannitol1Phosphate_PTS_Man, kmMannitolExt_PTS_Man, kmPEP_PTS_Man, kmPYR_PTS_Man)
   with Vmax_PTS_Man = 4.44903, kmMannitol1Phosphate_PTS_Man = 0.362571, kmMannitolExt_PTS_Man = 0.0127321, kmPEP_PTS_Man = 2.20816, kmPYR_PTS_Man = 0.344134
19. Acetoin_transp: Acetoin => Acetoin_Ext
   modifiers: Acetoin, Acetoin_Ext
   rate = function_4_Acetoin_transp(Acetoin, Acetoin_Ext, Vmax_Acetoin_transp, kmAcetoin_Acetoin_transp, kmAcetoin_Ext_Acetoin_transp)
   with Vmax_Acetoin_transp = 1.60066, kmAcetoin_Acetoin_transp = 1.89255, kmAcetoin_Ext_Acetoin_transp = 7.05248
20. Mannitol_transp: Mannitol => Mannitol_Ext
   modifiers: Mannitol, Mannitol_Ext
   rate = function_4_Mannitol_transp(Mannitol, Mannitol_Ext, Vmax_Mannitol_transp, kmMannitol_Ext_Mannitol_transp, kmMannitol_Mannitol_transp)
   with Vmax_Mannitol_transp = 1.62459, kmMannitol_Ext_Mannitol_transp = 0.940662, kmMannitol_Mannitol_transp = 0.0223502
21. FBPase: FBP => F6P + Pint
   modifiers: F6P, FBP, Pint
   rate = compartment_1 * function_4_FBPase(F6P, FBP, Pint, Vmax_FBPase, kmF6P_FBPase, kmFBP_FBPase, kmPint_FBPase)
   with Vmax_FBPase = 0.0970486, kmF6P_FBPase = 1.90796, kmFBP_FBPase = 0.412307, kmPint_FBPase = 0.0109675

Functions
- function_4_PTS_Glc(FBP, G6P, Glucose, PEP, PYR, Pint, Vmax_PTS_Glc, kaPint_PTS_Glc, kiFBP_PTS_Glc, kmG6P_PTS_Glc, kmGlucose_PTS_Glc, kmPEP_PTS_Glc, kmPYR_PTS_Glc) = Pint / (Pint + kaPint_PTS_Glc) * kiFBP_PTS_Glc / (FBP + kiFBP_PTS_Glc) * Vmax_PTS_Glc * Glucose / kmGlucose_PTS_Glc * PEP / kmPEP_PTS_Glc / ((1 + Glucose / kmGlucose_PTS_Glc) * (1 + PEP / kmPEP_PTS_Glc) + (1 + G6P / kmG6P_PTS_Glc) * (1 + PYR / kmPYR_PTS_Glc) - 1)
- function_4_ATPase(ATP, Vmax_ATPase, kmATP_ATPase, nATPase) = Vmax_ATPase * (ATP / kmATP_ATPase)^nATPase / ((ATP / kmATP_ATPase)^nATPase + 1)
- function_4_P_transp(ADP, ATP, Pext, Pint, Vmax_Ptransport, kiPint_Ptransport, kmADP_Ptransport, kmATP_Ptransport, kmPext_Ptransport, kmPint_Ptransport) = kiPint_Ptransport / (Pint + kiPint_Ptransport) * Vmax_Ptransport * ATP / kmATP_Ptransport * Pext / kmPext_Ptransport / ((1 + Pext / kmPext_Ptransport) * (1 + ATP / kmATP_Ptransport) + (1 + Pint / kmPint_Ptransport + (Pint / kmPint_Ptransport)^2) * (1 + ADP / kmADP_Ptransport) - 1)
- function_4_PGI(F6P, G6P, Keq_PGI, Vmax_PGI, kmF6P_PGI, kmG6P_PGI) = (Vmax_PGI * G6P / kmG6P_PGI - Vmax_PGI / Keq_PGI * F6P / kmG6P_PGI) / (1 + G6P / kmG6P_PGI + F6P / kmF6P_PGI)
- function_4_PFK(ADP, ATP, F6P, FBP, Vmax_PFK, kmADP_PFK, kmATP_PFK, kmF6P_PFK, kmFBP_PFK) = Vmax_PFK * F6P / kmF6P_PFK * ATP / kmATP_PFK / ((1 + F6P / kmF6P_PFK) * (1 + ATP / kmATP_PFK) + (1 + FBP / kmFBP_PFK) * (1 + ADP / kmADP_PFK) - 1)
- function_4_FBA(FBP, G3P, Keq_FBA, Vmax_FBA, kmFBP_FBA, kmG3P_FBA) = (Vmax_FBA * FBP / kmFBP_FBA - Vmax_FBA / Keq_FBA * G3P^2 / kmFBP_FBA) / (1 + FBP / kmFBP_FBA + G3P / kmG3P_FBA + (G3P / kmG3P_FBA)^2)
- function_4_GAPDH(BPG, G3P, Keq_GAPDH, NAD, NADH, Pint, Vmax_GAPDH, kmBPG_GAPDH, kmG3P_GAPDH, kmNADH_GAPDH, kmNAD_GAPDH, kmPint_GAPDH) = (Vmax_GAPDH * G3P / kmG3P_GAPDH * NAD / kmNAD_GAPDH * Pint / kmPint_GAPDH - Vmax_GAPDH / Keq_GAPDH * BPG / kmG3P_GAPDH * NADH / kmNAD_GAPDH * 1 / kmPint_GAPDH) / ((1 + G3P / kmG3P_GAPDH) * (1 + Pint / kmPint_GAPDH) * (1 + NAD / kmNAD_GAPDH) + (1 + BPG / kmBPG_GAPDH) * (1 + NADH / kmNADH_GAPDH) - 1)
- function_4_ENO(ADP, ATP, BPG, Keq_ENO, PEP, Vmax_ENO, kmADP_ENO, kmATP_ENO, kmBPG_ENO, kmPEP_ENO) = (Vmax_ENO * BPG / kmBPG_ENO * ADP / kmADP_ENO - Vmax_ENO / Keq_ENO * PEP / kmBPG_ENO * ATP / kmADP_ENO) / ((1 + BPG / kmBPG_ENO) * (1 + ADP / kmADP_ENO) + (1 + PEP / kmPEP_ENO) * (1 + ATP / kmATP_ENO) - 1)
- function_4_PYK(ADP, ATP, FBP, PEP, PYR, Pint, Vmax_PYK, kaFBP_PYK, kiPint_PYK, kmADP_PYK, kmATP_PYK, kmPEP_PYK, kmPYR_PYK, nPYK) = FBP / (FBP + kaFBP_PYK) * kiPint_PYK^nPYK / (Pint^nPYK + kiPint_PYK^nPYK) * Vmax_PYK * ADP / kmADP_PYK * PEP / kmPEP_PYK / ((1 + ADP / kmADP_PYK) * (1 + PEP / kmPEP_PYK) + (1 + ATP / kmATP_PYK) * (1 + PYR / kmPYR_PYK) - 1)
- function_4_LDH(FBP, Lactate, NAD, NADH, PYR, Pint, Vmax_LDH, kaFBP_LDH, kiPint_LDH, kmLactate_LDH, kmNADH_LDH, kmNAD_LDH, kmPYR_LDH) = FBP / (FBP + kaFBP_LDH) * kiPint_LDH / (Pint + kiPint_LDH) * Vmax_LDH * PYR / kmPYR_LDH * NADH / kmNADH_LDH / ((1 + PYR / kmPYR_LDH) * (1 + NADH / kmNADH_LDH) + (1 + Lactate / kmLactate_LDH) * (1 + NAD / kmNAD_LDH) - 1)
- function_4_PFL(AcetCoA, CoA, Formate, G3P, Keq_PFL, KmCoA_PFL, PYR, Vmax_PFL, kiG3P_PFL, kmAcetCoA_PFL, kmFormate_PFL, kmPYR_PFL) = kiG3P_PFL / (G3P + kiG3P_PFL) * (Vmax_PFL * PYR / kmPYR_PFL * CoA / KmCoA_PFL - Vmax_PFL / Keq_PFL * AcetCoA / kmPYR_PFL * Formate / KmCoA_PFL) / ((1 + PYR / kmPYR_PFL) * (1 + CoA / KmCoA_PFL) + (1 + AcetCoA / kmAcetCoA_PFL) * (1 + Formate / kmFormate_PFL) - 1)
- function_4_AE(ATP, AcetCoA, CoA, Ethanol, NAD, NADH, Vmax_AE, kiATP_AE, kmAcetCoA_AE, kmCoA_AE, kmEthanol_AE, kmNADH_AE, kmNAD_AE) = kiATP_AE / (ATP + kiATP_AE) * Vmax_AE * AcetCoA / kmAcetCoA_AE * (NADH / kmNADH_AE)^2 / ((1 + NADH / kmNADH_AE + (NADH / kmNADH_AE)^2) * (1 + AcetCoA / kmAcetCoA_AE) + (1 + Ethanol / kmEthanol_AE) * (1 + CoA / kmCoA_AE) * (1 + NAD / kmNAD_AE + (NAD / kmNAD_AE)^2) - 1)
- function_4_ACK(ADP, ATP, AcetCoA, Acetate, CoA, Vmax_ACK, kmADP_ACK, kmATP_ACK, kmAcetCoA_ACK, kmAcetate_ACK, kmCoA_ACK) = Vmax_ACK * AcetCoA / kmAcetCoA_ACK * ADP / kmADP_ACK / ((1 + AcetCoA / kmAcetCoA_ACK) * (1 + ADP / kmADP_ACK) + (1 + Acetate / kmAcetate_ACK) * (1 + ATP / kmATP_ACK) * (1 + CoA / kmCoA_ACK) - 1)
- function_4_ALS(Acetoin, Keq_ALS, PYR, Vmax_ALS, kmAcetoin_ALS, kmPYR_ALS) = (Vmax_ALS * (PYR / kmPYR_ALS)^2 - Vmax_ALS / Keq_ALS * Acetoin / kmPYR_ALS) / (1 + PYR / kmPYR_ALS + (PYR / kmPYR_ALS)^2 + 1 + Acetoin / kmAcetoin_ALS - 1)
- function_4_BDH(Acetoin, Butanediol, Keq_BDH, NAD, NADH, Vmax_BDH, kmAcetoin_BDH, kmButanediol_BDH, kmNADH_BDH, kmNAD_BDH) = (Vmax_BDH * Acetoin / kmAcetoin_BDH * NADH / kmNADH_BDH - Vmax_BDH / Keq_BDH * Butanediol / kmAcetoin_BDH * NAD / kmNADH_BDH) / ((1 + Acetoin / kmAcetoin_BDH) * (1 + NADH / kmNADH_BDH) + (1 + Butanediol / kmButanediol_BDH) * (1 + NAD / kmNAD_BDH) - 1)
- function_4_MPD(F6P, Keq_MPD, Mannitol1Phosphate, NAD, NADH, Vmax_MPD, kiF6P_MPD, kmF6P_MPD, kmMannitol1Phoshate_MPD, kmNADH_MPD, kmNAD_MPD) = kiF6P_MPD / (F6P + kiF6P_MPD) * (Vmax_MPD * F6P / kmF6P_MPD * NADH / kmNADH_MPD - Vmax_MPD / Keq_MPD * Mannitol1Phosphate / kmF6P_MPD * NAD / kmNADH_MPD) / ((1 + F6P / kmF6P_MPD) * (1 + NADH / kmNADH_MPD) + (1 + Mannitol1Phosphate / kmMannitol1Phoshate_MPD) * (1 + NAD / kmNAD_MPD) - 1)
- function_4_MP(Mannitol, Mannitol1Phosphate, Vmax_MP, kmMannitol1Phosphate_MP, kmMannitol_MP) = Vmax_MP * Mannitol1Phosphate / kmMannitol1Phosphate_MP / (1 + Mannitol1Phosphate / kmMannitol1Phosphate_MP + 1 + Mannitol / kmMannitol_MP - 1)
- function_4_PTS_Man(Mannitol1Phosphate, Mannitol_Ext, PEP, PYR, Vmax_PTS_Man, kmMannitol1Phosphate_PTS_Man, kmMannitolExt_PTS_Man, kmPEP_PTS_Man, kmPYR_PTS_Man) = Vmax_PTS_Man * Mannitol_Ext / kmMannitolExt_PTS_Man * PEP / kmPEP_PTS_Man / ((1 + Mannitol_Ext / kmMannitolExt_PTS_Man) * (1 + PEP / kmPEP_PTS_Man) + (1 + Mannitol1Phosphate / kmMannitol1Phosphate_PTS_Man) * (1 + PYR / kmPYR_PTS_Man) - 1)
- function_4_Acetoin_transp(Acetoin, Acetoin_Ext, Vmax_Acetoin_transp, kmAcetoin_Acetoin_transp, kmAcetoin_Ext_Acetoin_transp) = Vmax_Acetoin_transp * Acetoin / kmAcetoin_Acetoin_transp / (1 + Acetoin / kmAcetoin_Acetoin_transp + Acetoin_Ext / kmAcetoin_Ext_Acetoin_transp)
- function_4_Mannitol_transp(Mannitol, Mannitol_Ext, Vmax_Mannitol_transp, kmMannitol_Ext_Mannitol_transp, kmMannitol_Mannitol_transp) = Vmax_Mannitol_transp * Mannitol / kmMannitol_Mannitol_transp / (1 + Mannitol / kmMannitol_Mannitol_transp + Mannitol_Ext / kmMannitol_Ext_Mannitol_transp)
- function_4_FBPase(F6P, FBP, Pint, Vmax_FBPase, kmF6P_FBPase, kmFBP_FBPase, kmPint_FBPase) = Vmax_FBPase * FBP / kmFBP_FBPase / (FBP / kmFBP_FBPase + (1 + F6P / kmF6P_FBPase) * (1 + Pint / kmPint_FBPase))

This is Costa2014 - Computational Model of L. lactis Metabolism (BioModels BIOMD0000000572).

Organism: Lactococcus lactis
Publication: PMID 24413179
Annotated as: GO:0034079

Costa2014 - Computational Model of L. lactis Metabolism
This model is described in the article:
An extended dynamic model of Lactococcus lactis metabolism for mannitol and 2,3-butanediol production.
Costa RS, Hartmann A, Gaspar P, Neves AR, Vinga S.
Mol Biosyst 2014 Mar; 10(3): 628-639
Abstract:
Biomedical research and biotechnological production are greatly benefiting from the results provided by the development of dynamic models of microbial metabolism. Although several kinetic models of Lactococcus lactis (a Lactic Acid Bacterium (LAB) commonly used in the dairy industry) have been developed so far, most of them are simplified and focus only on specific metabolic pathways. Therefore, the application of mathematical models in the design of an engineering strategy for the production of industrially important products by L. lactis has been very limited. In this work, we extend the existing kinetic model of L. lactis central metabolism to include industrially relevant production pathways such as mannitol and 2,3-butanediol. In this way, we expect to study the dynamics of metabolite production and make predictive simulations in L. lactis. We used a system of ordinary differential equations (ODEs) with approximate Michaelis-Menten-like kinetics for each reaction, where the parameters were estimated from multivariate time-series metabolite concentrations obtained by our team through in vivo Nuclear Magnetic Resonance (NMR). The results show that the model captures observed transient dynamics when validated under a wide range of experimental conditions. Furthermore, we analyzed the model using global perturbations, which corroborate experimental evidence about metabolic responses upon enzymatic changes. These include that mannitol production is very sensitive to lactate dehydrogenase (LDH) in the wild type (W.T.) strain, and to mannitol phosphoenolpyruvate: a phosphotransferase system (PTS(Mtl)) in a LDH mutant strain. LDH reduction has also a positive control on 2,3-butanediol levels. Furthermore, it was found that overproduction of mannitol-1-phosphate dehydrogenase (MPD) in a LDH/PTS(Mtl) deficient strain can increase the mannitol levels. The results show that this model has prediction capability over new experimental conditions and offers promising possibilities to elucidate the effect of alterations in the main metabolism of L. lactis, with application in strain optimization.